Vitronectin-PAI-1 complex
Organism: Homo sapiens
Complex Portal accession: CPX-475
Also called: Vn-PAI-1 complex; plasminogen activator inhibitor type-1-vitronectin complex
Assembly: Heterodimer

Regulates the activity of the plasminogen activation system, an extracellular proteolytic cascade. Vitronectin binding extends the lifetime of active PAI-1, by slowing its transition to an inactive latent form, thus directly influencing angiogenesis and affecting cell adhesion and motility. Inhibits fibrinolysis, the breakdown of the fibrin clot which is the product of coagulation, transition to the inactive latent form.

Properties: The NH2 terminal somatomedin B domain of Vitronectin binds across the E and F helices of PAI-1. The binding slows the transition of PAI-1 to the latent form by blocking the movements of strands 1 and 2 of the main beta-sheet into the gap between E and F helices. Molecular weight = 320kDa suggesting the complex associates into higher order complexes, driven by self-association of VTN.

Gene Ontology: peptidase inhibitor activity (GO:0030414); negative regulation of fibrinolysis (GO:0051918); peptidase inhibitor complex (GO:1904090); extracellular matrix structural constituent (GO:0005201); extracellular matrix (GO:0031012)

Components:
- VTN (Vitronectin, UniProt P04004), 1 copy
- SERPINE1 (Plasminogen activator inhibitor 1, UniProt P05121), 1 copy

Disease: Thrombosis [EFO:1000883]: excessive fibrinolysis can trigger coronary thrombosis.
Reactome: R-HSA-2466242
PDB structures: 1oc0
Evidence: physical interaction evidence used in manual assertion (ECO:0000353); intact:EBI-1036671
References: PMID 12808446, PMID 10821827, PMID 21837240, PMID 1698787, PMID 1695900